# Paramethasone
KEGG compound C07413

Properties:
Formula: C22H29FO5
Exact mass: 392.1999
Mol weight: 392.46

Comment:
Same as: D07464

Cross-references:
CAS: 53-33-8
PubChem: 9617
ChEBI: 7922
NIKKAJI: J10.689E
